Type: synthetic organic

Targets:
Janus kinase 1 [JAK1] (inhibitor, inhibition, selective; pIC50 8.2; human)
Janus kinase 2 [JAK2] (inhibitor, inhibition; pIC50 7.2; human)
Janus kinase 3 [JAK3] (inhibitor, inhibition; pIC50 6.4; human)
tyrosine kinase 2 [TYK2] (inhibitor, inhibition; pIC50 6.7; human)

Ligand: solcitinib